Classical effects of heme oxygenase-1 (HO-1)
Mechanism of heme oxygenase-1 regulation of ferroptosis in vascular dementia. Xin-yi Zou, et al. Front Mol Neurosci. 2025;18(NA). PMC12241086, F3

Classical effects of heme oxygenase-1 (HO-1). HO-1 catalyzes the degradation of hemoglobin, leading to the production of biliverdin (BV), carbon monoxide (CO), and ferric iron (Fe3+). CO, produced by HO-1, regulates cellular anti-apoptotic pathways, including the p38 MAPK pathway, and activates soluble guanylate cyclase (sGC), which functions as both a neurotransmitter and a vasodilator in the brain. Under oxidative stress and inflammatory conditions, CO, in cooperation with Cyt c oxidase (COX), affects mitochondrial redox homeostasis and orchestrates mitochondrial quality control. Furthermore, ferrous iron (Fe2+) generated by HO-1 induces ferritin expression, thereby conferring cellular protection. BV, along with its reduced form BR, exhibits potent anti-inflammatory and antioxidant properties, further enhancing cellular protection

Candidate Homo sapiens genes, from OCR of the figure and alias matching: AIMP2, COX5A, MAPK1, MAPK3, MAPK11, MAPK12, MAPK13, MAPK14, MAPK8, MAPK9, MAPK10, CRK, GRAP2, AHSA1, POLDIP2, SGCB, GUCY1A2, GUCY1A1, GUCY1B1, GUCY1B2, COX8A, CPOX, COX5B, COX6C, COX7C, COX4I1, COX4I2, COX6A1, COX6A2, COX6B1, COX6B2, COX7A1, COX7A2, COX7B, COX7B2, COX8C, DECR1, HMOX1, BLVRA
